trehalose biosynthesis III

Organisms with evidence: Mycolicibacterium smegmatis, Saccharomyces cerevisiae, Escherichia coli str. K-12 substr. MG1655
Source: MetaCyc
The source copy stores no step order; order and directions below are inferred from shared metabolites.

Steps:
1. GDP-α-D-glucose + α-D-glucose 6-phosphate => α,α-trehalose 6-phosphate + GDP + H+ (EC 2.4.1.36; 2.4.1.36-RXN)
   enzyme: GDP-glucose trehalose-6-phosphate synthase, gene not recorded (protein trehalose phosphate synthase); activated by Mg2+, Co2+, Ni2+, Mn2+
   enzyme: GDP-glucose:D-glucose-6-phosphate 1-α-D-glucosyltransferase, gene not recorded (protein trehalose-6-phosphate synthase monomer)
   enzyme: GDP-glucose trehalose-6-phosphate synthase [Mycobacterium smegmatis], encoded by otsA; located in cytosol
2. α,α-trehalose 6-phosphate + H2O => α,α-trehalose + phosphate (EC 3.1.3.12; TREHALOSEPHOSPHA-RXN)
   enzyme: trehalose-6-phosphate phosphatase [Saccharomyces cerevisiae], encoded by TPS3 (YMR261C) + TSL1 (YML100W) + TPS2 (YDR074W) + TPS1 (YBR126C)
   enzyme: trehalose-6-phosphate phosphatase, gene not recorded
   enzyme: trehalose-6-phosphate phosphatase [Mycobacterium smegmatis], encoded by otsB (A0R529); activated by Mg2+ (allosteric); inhibited by diumycin, citrate (competitive), moenomycin; located in cytosol
   enzyme: trehalose-6-phosphate phosphatase [Escherichia coli], encoded by otsB (b1897); cofactors: Mg2+; located in cytosol
   enzyme: trehalose-6-phosphate phosphatase, gene not recorded (protein trehalose phosphatase); cofactors: Mg2+; inhibited by D-glucopyranose 6-phosphate (competitive), phosphate (competitive)
   enzyme: trehalose-6-phosphate phosphatase [Saccharomyces cerevisiae], encoded by TPS2 (YDR074W); cofactors: Mg2+; inhibited by β-D-fructofuranose 6-phosphate, fluoride, EDTA

Genes (6): otsA, TPS3, TSL1, TPS2, TPS1, otsB

Identifier: TREHALOSESYN-PWY
Pathway class: Trehalose Biosynthesis
Expected taxonomic range: Actinobacteria
Key reactions: GDP-glucose trehalose-6-phosphate synthase
